MNXR134830: AMMQT7

Reaction: S-adenosyl-L-homocysteine + NADP(+) + menaquinone-2 = S-adenosyl-L-methionine + NADPH + 2dmmq7
Not balanced or not checked.

The same reaction in each source database:
- ModelSEED rxn05266 (AMMQT7; S-adenosylmethione:2-demthylmenaquinone methyltransferase (menaquinone 7)): NADPH + S-Adenosyl-L-methionine + 2dmmq7 = NADP + S-Adenosyl-homocysteine + 2 H+ + mql7
